domoic acid biosynthesis (MetaCyc pathway; reactions matched in BKMS-react)

1. geranyl diphosphate + L-glutamate = N-geranyl-L-glutamate + diphosphate
   enzyme:  (EC 2.5.1)
   note: natural substrates
   ids: MetaCyc RXN-20869
2. N-(7'-carboxy-7'-demethylgeranyl)-L-glutamate + dioxygen + 2-oxoglutarate = isodomoate A + succinate + CO2 + H2O
   enzyme:  (EC 1.14.11)
   note: natural substrates
   ids: MetaCyc RXN-20871
3. N-geranyl-L-glutamate + dioxygen + reduced [NADPH-hemoprotein reductase] = N-(8'-hydroxylgeranyl)-L-glutamate + oxidized [NADPH-hemoprotein reductase] + H2O
   enzyme:  (EC 1.14.14)
   note: natural substrates, generic, protein
   ids: MetaCyc RXN-20902
4. N-(8'-hydroxylgeranyl)-L-glutamate + dioxygen + reduced [NADPH-hemoprotein reductase] = N-(8'-oxogeranyl)-L-glutamate + oxidized [NADPH-hemoprotein reductase] + H2O
   enzyme:  (EC 1.14.14)
   note: natural substrates, generic, protein
   ids: MetaCyc RXN-20903
5. N-(8'-oxogeranyl)-L-glutamate + dioxygen + reduced [NADPH-hemoprotein reductase] = N-(7'-carboxy-7'-demethylgeranyl)-L-glutamate + oxidized [NADPH-hemoprotein reductase] + H2O + H+
   enzyme:  (EC 1.14.14)
   note: natural substrates, generic, protein
   ids: MetaCyc RXN-20904
6. isodomoate A = domoate
   enzyme:  (EC 5.3.3)
   note: A putative isomerase is hypothesized to catalyze the conversion of |FRAME: CPD-22491| to |FRAME: CPD-18737| but the mechanism has not been fully elucidated yet |CITS: [30262498]|.; natural substrates
   ids: MetaCyc RXN-20872
Gene names in square brackets are Swiss-Prot proteins with that EC number.